Phenylacetyl-CoA (cpd00452) in ModelSEED biochemistry

formula C29H38N7O17P3S, charge -4, mass 882.0; SMILES CC(C)(COP(=O)([O-])OP(=O)([O-])OC[C@H]1O[C@@H](n2cnc3c(N)ncnc32)[C@H](O)[C@@H]1OP(=O)([O-])[O-])[C@@H](O)C(=O)NCCC(=O)NCCSC(=O)Cc1ccccc1; InChIKey ZIGIFDRJFZYEEQ-CECATXLMSA-J

Synonyms: 3'-phosphonatoadenosine 5'-{3-[(3R)-3-hydroxy-2,2-dimethyl-4-oxo-4-{[3-oxo-3-({2-[(phenylacetyl)sulfanyl]ethyl}amino)propyl]amino}butyl] diphosphate}; Phenylacetyl coenzyme A; phenylacetate-CoA; phenylacetyl-CoA tetraanion; phenylacetyl-Coenzyme A(4-)

KEGG C00582; MetaCyc CPD-207; ChEBI 57390; BiGG phaccoa

Formed in:
- ATP + CoA + PACT => PPi + AMP + H+ + Phenylacetyl-CoA (rxn01842, EC 6.2.1.30)
- CoA + Phenylpyruvate + 2 ferredoxin (oxidized) 2[4Fe-4S] <=> CO2 + H+ + Phenylacetyl-CoA + 2 ferredoxin (reduced) 2[4Fe-4S] (rxn10562)
- Phenylglyoxylyl-CoA + 2 Phytonadiol => H2O + Phenylacetyl-CoA + 2 Vitamin K1 (rxn35635, EC 1.17.5.1)
- ATP + CoA + Phenylacetic acid <=> PPi + AMP + Phenylacetyl-CoA (rxn39345, EC 6.2.1.30)
- CoA + phenylacetyl-AMP <=> AMP + H+ + Phenylacetyl-CoA (rxn56774)
- CoA + Phenylpyruvate + 2 Oxidized-ferredoxins <=> CO2 + H+ + Phenylacetyl-CoA + 2 Reduced-ferredoxins (rxn58178)
Consumed in:
- L-Glutamine + Phenylacetyl-CoA <=> CoA + H+ + alpha-N-Phenylacetyl-L-glutamine (rxn01878, EC 2.3.1.14)
- H2O + Phenylacetyl-CoA + Isopenicillin N <=> CoA + H+ + L-2-Aminoadipate + Penicillin G (rxn03325, EC 2.3.1.164)
- Glycine + Phenylacetyl-CoA <=> CoA + H+ + Phenylacetylglycine (rxn04073, EC 2.3.1.13, 2.3.1.192)
- H2O + 2 Chinone + Phenylacetyl-CoA => 2 Quinol + Phenylglyoxylyl-CoA (rxn04999, EC 1.17.5.1)
- O2 + Phenylacetyl-CoA + H2 <=> 1,2-Dihydroxy-1,2-dihydrophenylacetyl-CoA (rxn12776)
- NADPH + O2 + H+ + Phenylacetyl-CoA => H2O + NADP + 2-(1,2-Epoxy-1,2-dihydrophenyl)acetyl-CoA (rxn16679, EC 1.14.13.149)
- H2O + Phenylacetyl-CoA => CoA + H+ + Phenylacetic acid (rxn16681, EC 3.1.2.-)
- H2O + Phenylacetyl-CoA + 2 Quinones <=> Phenylglyoxylyl-CoA + 2 Reduced-Quinones (rxn17148, EC 1.17.5.1)
- 2 H2O + Phenylacetyl-CoA + Acceptor <=> CoA + 3 H+ + Benzoylformate + Donor-H2 (rxn20531, EC 1.17.99.-)
- Phenylacetyl-CoA + G6720-MONOMER <=> CPLX0-7729 (rxn28720)
- H2O + Phenylacetyl-CoA + 2 p-Benzosemiquinone <=> 2 H+ + 2 Quinol + Phenylglyoxylyl-CoA (rxn35636, EC 1.17.5.1)
- H2O + Phenylacetyl-CoA + 2 2-Demethylmenaquinone 8 <=> Phenylglyoxylyl-CoA + 2 2-Demethylmenaquinol 8 (rxn35637, EC 1.17.5.1)
- H2O + Phenylacetyl-CoA + 2 Demethylphylloquinone <=> Phenylglyoxylyl-CoA + 2 3-phytyl-1,4-naphtoquinol (rxn35638, EC 1.17.5.1)
- H2O + Phenylacetyl-CoA + 2 Ubiquinone-8 => Phenylglyoxylyl-CoA + 2 Ubiquinol-8 (rxn35639, EC 1.17.5.1)
- H2O + Phenylacetyl-CoA + 2 Ubiquinone-9 => Phenylglyoxylyl-CoA + 2 ubiquinol(9) (rxn35640, EC 1.17.5.1)
- H2O + Phenylacetyl-CoA + 2 Ubidecarenone => Phenylglyoxylyl-CoA + 2 ubiquinol(10) (rxn35641, EC 1.17.5.1)
- H2O + Phenylacetyl-CoA + 2 Quinones <=> 2 Phenylglyoxylyl-CoA (rxn47476, EC 1.17.5.1)
- Phenylacetyl-CoA + 6-Aminopenicillanate <=> CoA + Penicillin G (rxn47608)
- H2O + Phenylacetyl-CoA + 2 a ubiquinone <=> phenylglyoxylyl-CoA + 2 a ubiquinol (rxn49007)
- H2O + Phenylacetyl-CoA + 2 Quinones <=> Phenylglyoxylyl-CoA (rxn60420)